Cadmium
Mytilus trossulus, Comparative Toxicogenomics Database, MeSH D002104

Interactions in context:
- [Copper co-treated with Cadmium] results in decreased activity of ACHE protein (PMID 20390930, 20401786)
